# Pancuronium bromide (JP19/USP/INN)
KEGG drug D00492
Also called: Pavulon (TN)

Properties:
  Formula: C35H60N2O4. 2Br
  Exact mass: 730.2920
  Mol weight: 732.67

Efficacy:
  Anesthetic (adjunct), Neuromuscular blocking agent

Pathways of the targets:
  Neuroactive ligand-receptor interaction (hsa04080)

Class:
  Musculo-skeletal system agent
  DG02029  Muscle relaxant
  DG01696  Peripherally-acting muscle relaxant
  DG03117  Nondepolarizing neuromuscular blocking agent
  DG01742  Quaternary ammonium compound type muscle relaxant

Classification:
  Anatomical Therapeutic Chemical (ATC) classification > M MUSCULO-SKELETAL SYSTEM > M03 MUSCLE RELAXANTS > M03A MUSCLE RELAXANTS, PERIPHERALLY ACTING AGENTS > M03AC Other quaternary ammonium compounds > M03AC01 Pancuronium
  Drug groups > Musculo-skeletal system agent > DG02029  Muscle relaxant > DG01696  Peripherally-acting muscle relaxant > DG03117  Nondepolarizing neuromuscular blocking agent > DG00769  Pancuronium
  Drug groups > Musculo-skeletal system agent > DG01742  Quaternary ammonium compound type muscle relaxant > DG00769  Pancuronium
  Target-based classification of drugs > Ion channels > Ligand-gated ion channels > Acetylcholine (nicotinic) > CHRN (neuronal type)
  Drugs listed in the Japanese Pharmacopoeia > Chemicals

Comment:
  ATC code: M03AC01
  Chemical structure group: DG00769

Cross-references:
  CAS: 15500-66-0
  PubChem: 7847558
  ChEBI: 7908
  LigandBox: D00492
  J-GLOBAL: J321.020K
